Possible Homo sapiens genes, matched automatically to the figure's text: ALAD, HMBS, AIP, UROS, CPOX, PPOX, FECH

Caption: Main (center) core: Precursors and intermediary products in the heme synthesis pathway. (ALA, aminolevulinic acid; PBG, porphobilinogen; HMB, hydroxymethylbilane; URO III, uroporphyrinogen III; COPRO III, coproporphyrinogen III; PROTO’gen IX, protoporphyrinogen IX; PPIX, protoporphyrin IX; Fe2+, iron.)Left of the core: Enzymes, encoded by genes, catalyze each of the steps. Gene mutations cause deficient enzyme production. Disruptions are indicated by red lines connecting enzymes with the resultant porphyrias. (ALAS, aminolevulinate synthase; ALAD, aminolevulinic acid dehydratase; HMBS, hydroxymethylbilane synthase; UROS, uroporphyrinogen-III synthase; UROD, uroporphyrinogen decarboxylase; CPOX, coproporphyrinogen oxidase; PPOX, protoporphyrinogen oxidase; FECH, ferrochelatase.)Right of the core: Porphyrias resulting from disruption of enzyme production. (ADP, aminolevulinic acid dehydratase porphyria; AIP, acute intermittent porphyria; CEP, congenital erythropoietic porphyria; PCT, porphyria cutanea tarda; HCP, hereditary coproporphyria; VP, variegate porphyria; EPP, erythropoietic protoporphyria.)The final product, the heme, exerts control over the whole pathway via a negative feedback mechanism on the first enzyme – ALAS (indicated by the circle with the minus symbol).
Paper: Porphyria: What Is It and Who Should Be Evaluated?. Yonatan Edel, et al. Rambam Maimonides Med J. 2018 Apr;9(2):e0013. PMC5916231, Figure 1
Pathway figure: Heme synthesis pathway
